a ganglioside Ac-O-7-GD1a = a ganglioside Ac-O-8-GD1a
Rhea reaction RHEA:79779

Left side:
- a ganglioside Ac-O-7-GD1a [α-N-acetyl-7-O-acetylneuraminosyl-(2→3)-β-D-galactosyl-(1→3)-N-acetyl-β-D-galactosaminyl-(1→4)-[N-acetyl-α-neuraminosyl-(2→3)]-β-D-galactosyl-(1→4)-β-D-glucosyl-(1↔1')-ceramide(2−)]: CHEBI:230537; formula C54H84N4O40R2, charge -2; SMILES [1*][C@@H](O)[C@H](CO[C@@H]1O[C@H](CO)[C@@H](O[C@@H]2O[C@H](CO)[C@H](O[C@@H]3O[C@H](CO)[C@H](O)[C@H](O[C@@H]4O[C@H](CO)[C@H](O)[C@H](O[C@]5(C(=O)[O-])C[C@H](O)[C@@H](NC(C)=O)[C@H]([C@H](OC(C)=O)[C@H](O)CO)O5)[C@H]4O)[C@H]3NC(C)=O)[C@H](O[C@]3(C(=O)[O-])C[C@H](O)[C@@H](NC(C)=O)[C@H]([C@H](O)[C@H](O)CO)O3)[C@H]2O)[C@H](O)[C@H]1O)NC([2*])=O
Right side:
- a ganglioside Ac-O-8-GD1a [α-N-acetyl-8-O-acetylneuraminosyl-(2→3)-β-D-galactosyl-(1→3)-N-acetyl-β-D-galactosaminyl-(1→4)-[N-acetyl-α-neuraminosyl-(2→3)]-β-D-galactosyl-(1→4)-β-D-glucosyl-(1↔1')-ceramide(2−)]: CHEBI:230538; formula C54H84N4O40R2, charge -2; SMILES [1*][C@@H](O)[C@H](CO[C@@H]1O[C@H](CO)[C@@H](O[C@@H]2O[C@H](CO)[C@H](O[C@@H]3O[C@H](CO)[C@H](O)[C@H](O[C@@H]4O[C@H](CO)[C@H](O)[C@H](O[C@]5(C(=O)[O-])C[C@H](O)[C@@H](NC(C)=O)[C@H]([C@H](O)[C@@H](CO)OC(C)=O)O5)[C@H]4O)[C@H]3NC(C)=O)[C@H](O[C@]3(C(=O)[O-])C[C@H](O)[C@@H](NC(C)=O)[C@H]([C@H](O)[C@H](O)CO)O3)[C@H]2O)[C@H](O)[C@H]1O)NC([2*])=O
Reaction SMILES (left to right): [1*][C@@H](O)[C@H](CO[C@@H]1O[C@H](CO)[C@@H](O[C@@H]2O[C@H](CO)[C@H](O[C@@H]3O[C@H](CO)[C@H](O)[C@H](O[C@@H]4O[C@H](CO)[C@H](O)[C@H](O[C@]5(C(=O)[O-])C[C@H](O)[C@@H](NC(C)=O)[C@]([H])([C@H](OC(C)=O)[C@H](O)CO)O5)[C@H]4O)[C@H]3NC(C)=O)[C@H](O[C@]3(C(=O)[O-])C[C@H](O)[C@@H](NC(C)=O)[C@]([H])([C@H](O)[C@H](O)CO)O3)[C@H]2O)[C@H](O)[C@H]1O)NC([2*])=O>>[1*][C@@H](O)[C@H](CO[C@@H]1O[C@H](CO)[C@@H](O[C@@H]2O[C@H](CO)[C@H](O[C@@H]3O[C@H](CO)[C@H](O)[C@H](O[C@@H]4O[C@H](CO)[C@H](O)[C@H](O[C@]5(C(=O)[O-])C[C@H](O)[C@@H](NC(C)=O)[C@]([H])([C@H](O)[C@@H](CO)OC(C)=O)O5)[C@H]4O)[C@H]3NC(C)=O)[C@H](O[C@]3(C(=O)[O-])C[C@H](O)[C@@H](NC(C)=O)[C@]([H])([C@H](O)[C@H](O)CO)O3)[C@H]2O)[C@H](O)[C@H]1O)NC([2*])=O
Status: preliminary, chemically balanced.
Comment: This reaction can occur spontaneously
General form of 1 reaction(s):
- a ganglioside Ac-O-7-GD1a (d18:1(4E)) = a ganglioside Ac-O-8-GD1a (d18:1(4E)) (RHEA:79783)

Literature: PMID:23226505
